ZMAT2 (zinc finger, matrin-type 2)
Signalling relations curated in SPIKE. Organism: Homo sapiens.

- Interacts with: KPNA3 (IP) [PMID 16713569]